SPTA1: pathway-derived functional interactions
Reactome functional interaction network. Organism: Homo sapiens.

- SPTA1 acts on [catalysis] HRAS, KRAS, NRAS.
- SPTA1 is acted on by [catalysis, same complex, shared input] PTK2, PTPRA.
- SPTA1 is acted on by [catalysis] SRC.
- SPTA1 is acted on by [expression control] TAL1.
- SPTA1 is functionally linked, without direction, to [same complex, shared input] ACTR10, ACTR1A, ANK1, ANK2, ANK3, ARCN1, ARF4, ARFGAP1, ARFGAP2, ARFGAP3, BET1, BET1L, CAPZA1, CAPZA2, CAPZA3, CAPZB, CD55, CD59, COG1, COG2, COG3, COG4, COG5, COG6, COG7, COG8, COPA, COPB1, COPB2, COPE, COPG1, COPG2, COPZ1, COPZ2, DCTN1, DCTN2, DCTN3, DCTN4, DCTN5, DCTN6, DYNC1H1, DYNC1I1, DYNC1I2, DYNC1LI1, DYNC1LI2, DYNLL1, DYNLL2, FOLR1, FYN, GBF1, GOLGA2, GOLGB1, GORASP1, GOSR1, GOSR2, GRB2, INS, KCNQ2, KCNQ3, KDELR1, L1CAM, NCAM1, RAB1B, SCN1B, SCN5A, SOS1, STX5, TMED10, TMED2, TMED3, TMED7, TMED9, TMEM115, USO1, YKT6.
- SPTA1 is functionally linked, without direction, to [same complex] NFASC, NRCAM, SPTB, SPTBN1, SPTBN2, SPTBN4, SPTBN5.